Agnostic Administration of Targeted Anticancer Drugs: Looking for a Balance between Hype and Caution
Agnostic Administration of Targeted Anticancer Drugs: Looking for a Balance between Hype and Caution. Svetlana N. Aleksakhina, et al. Int J Mol Sci. 2024 Apr;25(7):4094. PMC11012409, F1

The concept of agnostic therapy. Some tumor vulnerabilities are shared across various cancer types; therefore, their targeting is potentially effective irrespective of the histological origin of a given malignancy. Activating mutations in kinases involved in the MAPK signaling pathway are the best established agnostic targets. High tumor mutation burden, which may be caused by external carcinogens, errors in DNA repair pathways, or alterations in DNA polymerases, is associated with increased tumor antigenicity and, therefore, its sensitivity to immune therapy. Homologous recombination deficiency may be attributed to the inactivation of BRCA1/2 or some other genes; it renders tumor responsiveness to DNA double-strand-break-inducing drugs.

Automatic matches of the figure's words to Homo sapiens gene names (unchecked): BRAF, NTRK2, NTRK3, NTRK1, RET, BRCA1
